Possible Homo sapiens genes, matched automatically to the figure's text: PEAK1, PRAG1, PEAK3

Caption: Proposed doxorubicin metabolism by the rat liver PMF. Compound detection () and identification () indicate that 7-deoxydoxorubicinone and 7-deoxydoxorubicinolone are present. Doxorubicinol was not detected in this study. Doxorubicinone forming due to acid hydrolysis or metabolic transformation is indistinguishable in this study. Question marks indicate metabolic pathway that cannot be elucidated with the current information.
Paper: Tandem laser-induced fluorescence and mass spectrometry detection for high-performance liquid chromatography analysis of the In Vitro metabolism of doxorubicin. Joseph B. Katzenmeyer, et al. Anal Chem. ;82(19):8113-8120. PMC2989425, F4
Pathway figure: Proposed doxorubicin metabolism by the rat liver PMF
